Candidate Homo sapiens genes, from OCR of the figure and alias matching: UEVLD, OFCC1

Caption: Biosynthetic pathway for the production of dTDP-Qui3NAc and dTDP-Fuc3NAc.
Paper: The molecular architecture of QdtA, a sugar 3,4-ketoisomerase from Thermoanaerobacterium thermosaccharolyticum. James B Thoden, et al. Protein Sci. 2014 Jun;23(6):683-692. PMC4093945, S2
Pathway figure: Biosynthetic pathway for the production of dTDP-Qui3NAc and dTDP-Fuc3NAc
